Organism: Listeria innocua serovar 6a (strain ATCC BAA-680 / CLIP 11262)

Sub-pathway: CoA from (R)-pantothenate
Step 1 of 5: Pantothenate kinase, gene coaA (lin0923), UniProt Q92D94, EC 2.7.1.33
  (R)-pantothenate + ATP = (R)-4'-phosphopantothenate + ADP + H(+) [RHEA:16373]
  Location: Cytoplasm
Step 1 of 5: Type III pantothenate kinase, gene coaX (lin0253), UniProt Q92F54, EC 2.7.1.33
  (R)-pantothenate + ATP = (R)-4'-phosphopantothenate + ADP + H(+) [RHEA:16373]
  Cofactors: NH4(+), K(+)
  Location: Cytoplasm
  Function: Catalyzes the phosphorylation of pantothenate (Pan), the first step in CoA biosynthesis.
  Evidence for the pathway: by sequence model
Step 4 of 5: Phosphopantetheine adenylyltransferase, gene coaD (lin2158), UniProt Q929W5, EC 2.7.7.3
  (R)-4'-phosphopantetheine + ATP + H(+) = 3'-dephospho-CoA + diphosphate [RHEA:19801]
  Cofactors: Mg(2+)
  Location: Cytoplasm
  Function: Reversibly transfers an adenylyl group from ATP to 4'-phosphopantetheine, yielding dephospho-CoA (dPCoA) and pyrophosphate.
  Evidence for the pathway: by sequence model
Step 5 of 5: Dephospho-CoA kinase, gene coaE (lin1598), UniProt Q92BF2, EC 2.7.1.24
  3'-dephospho-CoA + ATP = ADP + CoA + H(+) [RHEA:18245]
  Location: Cytoplasm
  Evidence for the pathway: by sequence model

Pathway: coenzyme A biosynthesis (cofactor biosynthesis) in Listeria innocua serovar 6a (strain ATCC BAA-680 / CLIP 11262).
